Organism: Homo sapiens
Category: Drug Action

## Proteins
Thioredoxin (TXN, P10599)

## Compounds and other labels in the diagram
Thioredoxin

Pathway: Thioredoxin Drug Metabolism Action Pathway (SMP0144676, PW146344)